Possible Homo sapiens genes, matched automatically to the figure's text: DROSHA, DGCR8, DICER1, FBXW7

Caption: miRNA biosynthesis pathway. miRNA are initially transcribed by RNA polymerase II as long primary miRNAs (pri-miRNA). Pri-miRNAs are cleaved in the nucleus by the RNase III enzyme Drosa-DGCR8 complex, liberating the stem loop or pre-miRNA. The protein Exportin-5 escorts the pre-miRNA to the cytoplasm, where a second RNAse enzyme, Dicer cleves the pre-miRNA to produce a miRNA duplex. From this miRNA/miRNA* duplex, the miRNAs strand is loaded iinto the RNA-induced silencing complex (RISC), and the miRNA* strand is destroyed. The final step in miRNA maturation is the loading of the miRNA strand into an Argonaute protein and destruction of the miRNA* strand. Translational repression of targeted mRNAs or mRNA degradation by RISC may occur within the P-body (For the details, see Text).
Paper: The Role of MicroRNAs in Regulatory T Cells and in the Immune Response. Tai-You Ha. Immune Netw. 2011 Feb;11(1):11-41. PMC3072673, F1
Pathway figure: miRNA biosynthesis pathway
